Pathway figure: Integration of Akt and mTORC1 signaling into the IL-4R and TLR4 pathways
Paper: Control of macrophage metabolism and activation by mTOR and Akt signaling. Anthony J. Covarrubias, et al. Semin Immunol. ;27(4):286-296. PMC4682888, F2
Candidate Homo sapiens genes, from OCR of the figure and alias matching: TLR4, IRS2, JAK3, JAK1, STAT6

Caption: Integration of Akt and mTORC1 signaling into the IL-4R and TLR4 pathways. A) In parallel to the canonical Jak-Stat pathway, the IL-4R activates the PI3K-Akt-TSC-mTORC1 signaling pathway. B) TLR4 engages the adaptor protein BCAP to activate the PI3K-Akt-TSC-mTORC1 signaling pathway in parallel to the canonical pathway that culminates in activation of NF-kB and IRFs. Independent of its role in the PI3K-Akt-TORC1 pathway, Akt can be activated by canonical TLR4 signaling via TBK/IKKε. Additionally, other kinases activated by TLR4 signaling can regulate mTORC1 activity via phosphorylation of the TSC complex (e.g. Erk and IKKβ). Such integration of Akt and mTORC1 signaling into canonical signaling allows for coordinate control of cellular metabolism and function during M1 and M2 activation.
